Pathway figure: Selective Raf Inhibition in Cancer Therapy.
Paper: Selective Raf Inhibition in Cancer Therapy. Vladimir Khazak, et al. Expert Opin Ther Targets. ;11(12):1587-1609. PMC2720036, Figure 5
Candidate Homo sapiens genes, from OCR of the figure and alias matching: COPS3, TIMM44, CSNK2B, RABGGTB, RRAS, PRPF6, PIK3R1, KLHL12, EGFR, NRAS, RRAS2, CRK, PBK, ARAF, PDGFRB, FRS2, CPS1, NUDT14, MRAS, BRAF, YWHAG, OIP5, MAPK1, RAP1A, HRAS, PIN1, YWHAZ, RAF1, AKT1, KRAS, YWHAQ, RAP2A, BCL2, YWHAE, MAPK8IP3, MAPK3, RB1, PEBP1, PPP2CB, YWHAH, RBL2, CCT3, SRC, RFXANK, JAK2, BAG1, GNB2, VAV1, MAPK7, CFLAR, GNB1, NR3C1, JAK1, LCK, PPP1CA, PRKCZ, PRKCD, DMPK, INSR, ARRB2, KSR2, RSU1, PPP1CB, IL2RB, TBXA2R, PRKG1, SPRY2, PEX5L, LTK, PAK3, GNG2, PRKCA, KRT8, SHOC2, BAD, PAK1, KRT19, SPRY4, PRKCE, PLCG1, RASA1, KRT18, MYC, GNG4, PAK2, GRIN1, TP53, CDC37, GRB2, CSF1, RIN1

Caption: The program STRING (‘Search Tool for the Retrieval of Interacting Genes/Proteins’, http://string.embl.de/) collects known physical interactions from the following databases: BIND, DIP, MINT, BioGRID, and HPRD. Each interaction is annotated by STRING with a benchmarked numerical confidence score. In addition, STRING can retrieve indirect protein associations (e.g., genetic and functional interactions) from pathway databases (e.g., http://pid.nci.nih.gov), and by text mining the scientific literature. C-Raf-1, A-Raf, and B-Raf interactions were collected with a cut-off score of 0.4 (medium confidence) for experimental data only; 0.9 (highest confidence) for text mining; and 0.98 for pathway mining. Data were imported in the Cytoscape software (www.cytoscape.org). In addition, BIND, DIP, MINT, BioGRID, HPRD and Intact databases were also searched using the BioNetBuilder plugin for Cytoscape and additional search tools. All data were imported in Cytoscape and merged. Although there are numerous interactions among the group of Raf family-interacting proteins, only direct interactions with Raf proteins are shown here (a full version is available on request). Nodes (circles; indicating discrete proteins) were color-coded according to confidence level of the interaction with Raf as follows: pink, >0.9; green, >0.7; blue, > 0.4; yellow, not rated (e.g. the database providing the information lacked sufficient annotation for assignment). In addition, the edges (lines) are color-coded as follows: blue, direct protein-protein interaction; red, pathway maps; green, text mining.
